CNTF signaling pathway involving CNTFR-IL6ST-LIFR complex via JAK-STAT (human)
Organism: Homo sapiens
Type: Gene Ontology causal activity model

Activities:
1. cytokine activity, enabled by CNTF [direct assay: PMID 11294841]
   input: CNTFR [PMID 36930708]
   occurs in: extracellular region [PMID 11294841]
   part of: ciliary neurotrophic factor-mediated signaling pathway [PMID 11294841]
   directly positively regulates (+) step 2 (CNTFR ciliary neurotrophic factor receptor activity) [direct assay: PMID 11294841]
2. ciliary neurotrophic factor receptor activity, enabled by CNTFR (part of ciliary neurotrophic factor receptor complex) [direct assay: PMID 11294841]
   input: LIFR [PMID 11294841]; IL6ST [PMID 11294841]
   occurs in: external side of plasma membrane [PMID 1648265]
   part of: ciliary neurotrophic factor-mediated signaling pathway [PMID 11294841]
   directly positively regulates (+) step 4 (IL6ST coreceptor activity) [direct assay: PMID 11294841]; step 3 (LIFR coreceptor activity) [direct assay: PMID 11294841]
3. coreceptor activity, enabled by LIFR (part of ciliary neurotrophic factor receptor complex) [direct assay: PMID 11294841]
   input: JAK1 [PMID 8272873]; JAK2 [PMID 8272873]
   occurs in: plasma membrane [PMID 1915266]
   part of: ciliary neurotrophic factor-mediated signaling pathway [PMID 11294841]
   directly positively regulates (+) step 6 (JAK1 protein tyrosine kinase activity) [direct assay: PMID 11294841]; step 5 (JAK2 protein tyrosine kinase activity) [direct assay: PMID 11294841]
4. coreceptor activity, enabled by IL6ST (part of ciliary neurotrophic factor receptor complex) [direct assay: PMID 11294841]
   input: JAK1 [PMID 8272873]; JAK2 [PMID 8272873]
   occurs in: plasma membrane [PMID 19915009]
   part of: ciliary neurotrophic factor-mediated signaling pathway [PMID 11294841]
   directly positively regulates (+) step 6 (JAK1 protein tyrosine kinase activity) [direct assay: PMID 11294841]; step 5 (JAK2 protein tyrosine kinase activity) [direct assay: PMID 11294841]
5. protein tyrosine kinase activity, enabled by JAK2 [direct assay: PMID 9618263]
   occurs in: cytoplasmic side of plasma membrane [PMID 8272873]
   part of: cell surface receptor signaling pathway via JAK-STAT (part of ciliary neurotrophic factor-mediated signaling pathway) [PMID 11294841]
   directly positively regulates (+) step 7 (STAT3 DNA-binding transcription factor activity, RNA polymerase II-specific) [direct assay: PMID 11294841]
6. protein tyrosine kinase activity, enabled by JAK1 [direct assay: PMID 1848670]
   occurs in: cytoplasmic side of plasma membrane [PMID 8272873]
   part of: cell surface receptor signaling pathway via JAK-STAT (part of ciliary neurotrophic factor-mediated signaling pathway) [PMID 11294841]
   directly positively regulates (+) step 7 (STAT3 DNA-binding transcription factor activity, RNA polymerase II-specific) [direct assay: PMID 11294841]
7. DNA-binding transcription factor activity, RNA polymerase II-specific, enabled by STAT3 [direct assay: PMID 32929201]
   occurs in: nucleus [PMID 16285960]
   part of: cell surface receptor signaling pathway via JAK-STAT (part of ciliary neurotrophic factor-mediated signaling pathway) [PMID 11294841]

Gene products: CNTF, CNTFR, IL6ST, JAK1, JAK2, LIFR, STAT3